One subsystem of Konduru2020 - Genome-scale metabolic reconstruction and in silico analysis of rice leaf blight pathogen, Xanthomonas oryzae (BioModels MODEL1912100001), a genome-scale metabolic model of Xanthomonas oryzae: 12 reactions and 7 genes.

reaction | equation | compartment | EC | gene rule | PMID
PYAMOOR | H2O + O2 + Pyridoxamine <-> Hydrogen peroxide + Ammonium + Pyridoxal | cytosol or cell or cytosol | 1.4.3.5 | XOO1245 | -
Pyridoxal kinase | ATP + Pyridoxal -> ADP + H+ + Pyridoxal 5'-phosphate | cytosol or cell or cytosol | 2.7.1.35 | XOO2033 | -
PYDOOR | O2 + pyridoxine -> Hydrogen peroxide + Pyridoxal | cytosol or cell or cytosol | 1.4.3.5 | XOO1245 | -
ERPDH | D-Erythrose 4-phosphate + H2O + Nicotinamide adenine dinucleotide <-> 4-Phospho-D-erythronate + 2 H+ + Nicotinamide adenine dinucleotide - reduced | cytosol or cell or cytosol | 1.2.1.72 | XOO1203 | -
ERYPDH | 4-Phospho-D-erythronate + Nicotinamide adenine dinucleotide <-> H+ + Nicotinamide adenine dinucleotide - reduced + 2-Oxo-3-hydroxy-4-phosphobutanoate | cytosol or cell or cytosol | 1.1.1.290 | XOO2143 | -
PYD5PT | ATP + pyridoxine -> ADP + H+ + Pyridoxine 5'-phosphate | cytosol or cell or cytosol | 2.7.1.35 | XOO2033 | -
Pyridoxine 5'-phosphate oxidase | O2 + Pyridoxine 5'-phosphate -> Hydrogen peroxide + Pyridoxal 5'-phosphate | cytosol or cell or cytosol | 1.4.3.5 | XOO1245 | -
Pyridoxamine kinase | ATP + Pyridoxamine -> ADP + H+ + Pyridoxamine 5'-phosphate | cytosol or cell or cytosol | 2.7.1.35 | XOO2033 | -
PYAM5POr | H2O + O2 + Pyridoxamine 5'-phosphate -> Hydrogen peroxide + H+ + Ammonia + Pyridoxal 5'-phosphate | cytosol or cell or cytosol | 1.4.3.5 | XOO1245 | -
1-deoxy-D-xylulose 5-phosphate synthase | D-glyceraldehyde 3-phosphate + H+ + Pyruvate -> 1-deoxy-D-xylulose 5-phosphate + CO2 | cytosol or cell or cytosol | 2.2.1.7 | XOO2017 | -
PDXPS | 1-deoxy-D-xylulose 5-phosphate + 3-amino-1-hydroxyacetone-1-phosphate -> 2 H2O + H+ + Pyridoxine 5'-phosphate + Phosphate | cytosol or cell or cytosol | 2.6.99.2 | XOO0012 | -
4HT4PDH | Nicotinamide adenine dinucleotide + O-Phospho-4-hydroxy-L-threonine <-> 3-amino-1-hydroxyacetone-1-phosphate + CO2 + Nicotinamide adenine dinucleotide - reduced | cytosol or cell or cytosol | 1.1.1.262 | XOO3747 | -

Genes: XOO2033, XOO1245, XOO1203, XOO2143, XOO2017, XOO3747, XOO0012

Subsystem: Vitamin B6 metabolism